MIBiG BGC0002850: Lenziamide A, Lenziamide B

Organism: Streptomyces  PC5 (NCBI taxon 1931)
Biosynthetic class: NRPS, Type I
Locus: OR050662.1, positions 1-58983. Evidence linking the locus to the compound: Homology-based prediction [doi:10.1021/jacs.3c04699]
Annotation: completeness partial, quality high, entry pending.

Compounds
- Lenziamide A: C57H87N11O11, 1101.6587 Da; class Macrocyclic; moieties Piperazic acid; SMILES CN(C([C@@H](NC([C@H](C(C)C)N(C(CCNC([C@@H](N1C)C)=O)=O)C)=O)C)=O)[C@@H](CC2=CC=CC=C2)C(N[C@@H](CC(C)C)C(N(C)[C@@H](CO)C(N3[C@H](C(N([C@H](C(N[C@@H]([C@@H](C)CC)C1=O)=O)CC4=CC=CC=C4)C)=O)CCCN3)=O)=O)=O; structure evidence: NMR [doi:10.1021/jacs.3c04699]
- Lenziamide B: C59H88N12O11, 1140.6696 Da; class Macrocyclic; moieties Piperazic acid; SMILES CN(C([C@@H](NC([C@H](C(C)C)N(C(CCNC([C@@H](N1C)C)=O)=O)C)=O)C)=O)[C@@H](CC2=CC=CC=C2)C(N[C@@H](CC(C)C)C(N(C)[C@@H](CO)C(N3[C@H](C(N([C@H](C(N[C@@H]([C@@H](C)CC)C1=O)=O)CC4=CNC5=CC=CC=C45)C)=O)CCCN3)=O)=O)=O; structure evidence: NMR [doi:10.1021/jacs.3c04699]

Genes, in cluster order
- orf1 (WMP36085.1; 222 aa, - strand): ABC transporter
- orf2 (WMP36086.1; 300 aa, - strand): ABC transporter. predicted role: transport
- orf3 (WMP36087.1; 224 aa, - strand): AIM24 family protein
- orf4 (WMP36088.1; 249 aa, + strand): peptidyl-tRNA hydrolase
- orf9 (WMP36089.1; 70 aa, - strand): MbtH family protein. predicted role: biosynthetic, additional
- orf10 (WMP36090.1; 256 aa, - strand): thioesterase. predicted role: biosynthetic, additional; domain order Thioesterase
- orf11 (WMP36091.1; 334 aa, + strand): ParB N-terminal domain-containing protein
- lnzpA (WMP36092.1; 135 aa, - strand): aspartate 1-decarboxylase
- lnzpB (WMP36093.1; 252 aa, - strand): N-N bond formation enzyme (KztT). predicted role: biosynthetic, additional; domains KtzT
- lnzpC (WMP36094.1; 452 aa, - strand): L-ornithine N-hydroxylase (KtzI). predicted role: biosynthetic, additional; domains Orn_monoox
- lnzpD (WMP36095.1; 12353 aa, + strand): Lenziamides core NRPS. predicted role: biosynthetic; domain order AMP-binding - PCP - Condensation_LCL - AMP-binding - nMT - PCP - Condensation_LCL - AMP-binding - PCP - Condensation_LCL - AMP-binding - nMT - PCP - Condensation_LCL - AMP-binding - PCP - Condensation_LCL - AMP-binding - nMT - PCP - Condensation_LCL - AMP-binding - PCP - Condensation_LCL - AMP-binding - nMT - PCP - Condensation_LCL - AMP-binding - PCP - Condensation_LCL - AMP-binding - nMT - PCP - Thioesterase
- orf12 (WMP36096.1; 249 aa, + strand): DUF4142 domain-containing protein
- orf13 (WMP36097.1; 442 aa, + strand): DUF692 domain-containing protein. predicted role: biosynthetic; domains DUF692
- orf14 (WMP36098.1; 351 aa, + strand): TIGR04222 domain-containing membrane protein
- orf15 (WMP36099.1; 520 aa, + strand): alpha/beta hydrolase. predicted role: biosynthetic, additional; domains PF00561
- orf16 (WMP36100.1; 242 aa, - strand): chlorite dismutase family protein
- orf17 (WMP36101.1; 487 aa, - strand): protoporphyrinogen oxidase. predicted role: biosynthetic, additional; domains DAO
- orf18 (WMP36102.1; 321 aa, + strand): DUF4349 domain-containing protein
- orf19 (WMP36103.1; 463 aa, + strand): FAD-dependent oxidoreductase. predicted role: biosynthetic, additional; domains Pyr_redox_2
- orf20 (WMP36104.1; 365 aa, - strand): uroporphyrinogen decarboxylase
- orf21 (WMP36105.1; 194 aa, + strand): DUF3000 domain-containing protein
- orf22 (WMP36106.1; 220 aa, + strand): response regulator transcription factor. predicted role: regulatory

References: doi:10.1021/jacs.3c04699